Data on one enzyme class from the literature (BRENDA)
Reaction: tRNA uridine38-40 = tRNA pseudouridine38-40
Reaction and mechanism in Escherichia coli: tRNA uridine38-40 = tRNA pseudouridine38-40 (the mechanism of pseudouridine synthase I is deduced from its interaction with 5-fluorouracil-tRNA. The covalent complex formed between pseudouridine synthase I and 5-fluorouracil-tRNA involves Michael adduct formation between Asp60 of pseudouridine synthase I and the 6-carbon of 5-fluorouracil39 of tRNA to form a covalent pseudouridine synthase I-5-fluorouracil-tRNA complex) [Gu 1999]; tRNA uridine38-40 = tRNA pseudouridine38-40 (structural, computational, and functional studies provide the basis for a substrate recognition model for the regional selectivity. By binding to the conserved parts of tRNAs (elbow and D stem backbone), TruA recognizes multiple tRNAs independent of sequence variations. Anchored at these two regions, TruA positions the anticodon stem loop near the active site without constraining its flexibility, thereby increasing the effective concentration of each target position, 38, 39, and 40, in the vicinity of the active site. The thermal motions of the anticodon stem loop allow the nucleotides at each of the three sites to be dynamically accessible for modification. TruA utilizes the intrinsic flexibility of the anticodon stem loop for site promiscuity and also to select against intrinsically stable tRNAs) [Hur 2007]; tRNA uridine38-40 = tRNA pseudouridine38-40 chemical evidence against a covalent cysteine intermediate in the rearrangement mechanism of uridine to pseudouridine [Zhao 1997]
Natural substrates and products in Escherichia coli: tRNA uridine38-40 -> tRNA pseudouridine38-40 (TruA specifically modifies uridines at positions 38, 39, and/or 40 of tRNAs with highly divergent sequences and structures) [Hur 2007]
Substrates and products in Escherichia coli: tRNA uridine38-40 -> tRNA pseudouridine38-40 (purified tRNA pseudouridine synthase I modifies all of the hisT isoacceptors of tRNAHis, tRNATyr, and tRNALeu to products which are chromatographically indistinguishable from the respective wild-type species. These three groups of isoacceptors contain all the known topological sites for pseudouridine modification of residues 38,39, and 40) [Kammen 1988]; presence of a G36 residue modulates modification at position 38. In addition to local sequence effects, steady-state kinetic analyses suggest the existence of other recognition elements distinct from the immediate vicinity of modification [Chihade 1996]; tRNAHis guanidine36 uridine38 cytidine39 -> RNAHis guanidine36 pseudouridine38 cytidine39 [Chihade 1996]; tRNAHis uridine38 cytidine39 -> RNAHis pseudouridine38 cytidine39 [Chihade 1996]; tRNAHis uridine38 uridine39 -> tRNAHis pseudouridine38 pseudouridine39 [Chihade 1996]; tRNAVal2a cytidine36 uridine38 -> tRNAVal2a cytidine36 pseudouridine38 (poor substrate, tRNAVal2a is not a substrate) [Chihade 1996]; tRNA uridine38 -> tRNA pseudouridine38 (tRNALeu3 contains uridine at position 38. Wild-typeTruA pseudouridylates uridines at all three positions (38, 39 and 40) with efficiencies (kcat/KM) differing by less than 10fold, while R58A is inactive toward all three uridines. When flexibility of the anticodon stem loop is increased by mutating the two G:C base pairs in the stem of the anticodon stem loop of tRNALeu3 into A:U pairs, the kcat/KM increased 2fold. When flexibility is decreased by base-pairing the target U38 of tRNALeu3 with A32 instead of with U32, the kcat/KM decreases 10fold) [Hur 2007]; tRNA uridine38-40 -> tRNA pseudouridine38-40 (TruA specifically modifies uridines at positions 38, 39, and/or 40 of tRNAs with highly divergent sequences and structures. The molecular basis for the site and substrate promiscuity is studied by determining the crystal structures of Eschrichia coli TruA in complex with two different leucyl tRNAs in conjunction with functional assays and computer simulation) [Hur 2007]; tRNA uridine39 -> tRNA pseudouridine39 (modified tRNALeu3 with uridine at position 39 instead of position 38. Wild-typeTruA pseudouridylates uridines at all three positions (38, 39 and 40) with efficiencies (kcat/KM) differing by less than 10fold, while R58A is inactive toward all three uridines) [Hur 2007]; tRNA uridine40 -> tRNA pseudouridine40 (modified tRNALeu3 with uridine at position 40 instead of position 38. Wild-typeTruA pseudouridylates uridines at all three positions (38, 39 and 40) with efficiencies (kcat/KM) differing by less than 10fold, while R58A is inactive toward all three uridines) [Hur 2007]
Substrates and products in Escherichia coli: tRNALeu3 -> ? [Hur 2007]; tRNALeu3 carrying uridine at position 38 -> tRNALeu3 carrying pseudouridine at position 38 [Hur 2007]; tRNALeu3 carrying uridine at position 39 -> tRNALeu3 carrying pseudouridine at position 39 [Hur 2007]; tRNALeu3 carrying uridine at position 40 -> tRNALeu3 carrying pseudouridine at position 40 [Hur 2007]; tRNA uridine39 -> tRNA pseudouridine39 (tRNAPhe from yeast, which contains a single target for tRNA pseudouridine synthase I at U39) [Huang 1998]; Escherichia coli tRNAPhe uridine39 Escherichia coli; products: tRNAPhe pseudouridine39 [Zhao 1997]; tRNA uridine39 tRNAPhe with uridine at position 39; products: tRNA pseudouridine39 [Zhao 1997]
Inhibitors (-) in Escherichia coli: Dithionitrobenzoate (irreversibly inactivates) [Kammen 1988]; iodoacetate (irreversibly inactivates) [Kammen 1988]; p-chloromercuribenzoate (irreversibly inactivates) [Kammen 1988]; 5-fluorouracil tRNAPhe (time-dependent inactivation of pseudouridine synthase I and formation of a covalent complex with the enzyme that involves the 5-fluorouracil monophosphate at position 39) [Huang 1998]; fluorouracil-substituted tRNA (causes a time-dependent inactivation of pseudouridine synthase I and forms a covalent complex with the enzyme that involves the fluorouracil-substituted UMP at position 39. Upon incubation of 100 nM pseudouridine synthase with 0.001 mM fluorouracil-substituted tRNA at 15°C prior to addition of substrate, there is a time-dependent inactivation of the enzyme with a half-life of 35 min) [Huang 1998]
Ki in Escherichia coli: 0.0001 mM for fluorouracil-substituted tRNA [Huang 1998]
KM in Escherichia coli: 0.0000053 mM for tRNAHis guanidine36 uridine38 cytidine39 (pH 8.0, 30°C) [Chihade 1996]; 0.0000456 mM for tRNAHis uridine38 uridine39 (pH 8.0, 30°C) [Chihade 1996]; 0.0000804 mM for tRNAHis uridine38 cytidine39 (pH 8.0, 30°C) [Chihade 1996]; 0.000669 mM for tRNAVal2a cytidine36 uridine38 (pH 8.0, 30°C) [Chihade 1996]; 0.00094 mM for tRNA uridine39 (pH 8.0, 22°C) [Huang 1998]; 0.0018 mM for tRNA uridine39 (pH 8.0, 15°C) [Huang 1998]
kcat in Escherichia coli: 0.0019 s-1 for tRNAHis guanidine36 uridine38 cytidine39 (pH 8.0, 30°C) [Chihade 1996]; 0.0244 s-1 for tRNAVal2a cytidine36 uridine38 (pH 8.0, 30°C) [Chihade 1996]; 0.0746 s-1 for tRNAHis uridine38 cytidine39 (pH 8.0, 30°C) [Chihade 1996]; 0.144 s-1 for tRNAHis uridine38 uridine39 (pH 8.0, 30°C) [Chihade 1996]; 0.18 s-1 for tRNA uridine39 (pH 8.0, 15°C) [Huang 1998]; 0.73 s-1 for tRNA uridine39 (pH 8.0, 22°C) [Huang 1998]
kcat/KM in Escherichia coli: 0.16 mM-1 s-1 for tRNALeu3 (pH 8.0, 22°C) [Hur 2007]; 0.2 mM-1 s-1 for tRNALeu3 carrying uridine at position 39 (pH 8.0, 22°C) [Hur 2007]; 0.86 mM-1 s-1 for tRNALeu3 carrying uridine at position 40 (pH 8.0, 22°C) [Hur 2007]; 160 mM-1 s-1 for tRNA uridine38 (pH 8.0, wild-type enzyme) [Hur 2007]; 200 mM-1 s-1 for tRNA uridine39 (pH 8.0, wild-type enzyme) [Hur 2007]; 860 mM-1 s-1 for tRNA uridine40 (pH 8.0, wild-type enzyme) [Hur 2007]; 100 mM-1 s-1 for tRNA uridine39 (pH 8.0, 15°C) [Huang 1998]; 777 mM-1 s-1 for tRNA uridine39 (pH 8.0, 22°C) [Huang 1998]
Function in Escherichia coli: physiological function (TruA utilizes the intrinsic flexibility of the ASL for site promiscuity and also to select against intrinsically stable tRNAs to avoid their overstabilization through pseudouridylation, thereby maintaining the balance between the flexibility and stability required for its biological function) [Hur 2007]; physiological function (TruA utilizes the intrinsic flexibility of the anticodon stem loop for site promiscuity and also to select against intrinsically stable tRNAs to avoid their overstabilization through pseudouridylation, thereby maintaining the balance between the flexibility and stability required for its biological function) [Hur 2007]
Variants in Escherichia coli: R58A (inactive) [Hur 2007]; R58A (wild-typeTruA pseudouridylates uridines at all three positions (38, 39 and 40) with efficiencies (kcat/KM) differing by less than 10fold, while R58A is inactive toward all three uridines. The wild-type and mutant enzymes have similar thermal stabilities based on identical tryptophan fluorescence curves over the range of melting temperatures, indicating that the R58A mutation does not drastically perturb the enzyme structure) [Hur 2007]; D60A (mutants binds tRNA but is catalytically inactive and fails to form covalent complexes with fluorouracil-substituted tRNA) [Huang 1998]; D60A (catalytically inactive, fails to form covalent complexes with fluorouracil-substituted tRNA) [Huang 1998]; D60E (mutants binds tRNA but is catalytically inactive and fails to form covalent complexes with fluorouracil-substituted tRNA) [Huang 1998]; D60E (catalytically inactive, fails to form covalent complexes with fluorouracil-substituted tRNA) [Huang 1998]; D60K (mutants binds tRNA but is catalytically inactive and fails to form covalent complexes with fluorouracil-substituted tRNA) [Huang 1998]; D60K (catalytically inactive, fails to form covalent complexes with fluorouracil-substituted tRNA) [Huang 1998]; D60N (mutants binds tRNA but is catalytically inactive and fails to form covalent complexes with fluorouracil-substituted tRNA) [Huang 1998]; D60N (catalytically inactive, fails to form covalent complexes with fluorouracil-substituted tRNA) [Huang 1998]; D60S (mutants binds tRNA but is catalytically inactive and fails to form covalent complexes with fluorouracil-substituted tRNA) [Huang 1998]; D60S (catalytically inactive, fails to form covalent complexes with fluorouracil-substituted tRNA) [Huang 1998]; all Asp60 mutants bind tRNA but are catalytically inactive and fail to form covalent complexes with fluorouracil-substituted tRNA. It is concluded that the conserved Asp60 is essential for pseudouridine synthase activity [Huang 1998]; C154A activity similar to wild-type [Zhao 1997]; C154A mutant shows high levels of activity [Zhao 1997]; C154S no activity [Zhao 1997]; C154S complete loss of activity, mutant is capable of binding to substrate tRNAPhe [Zhao 1997]; C169A activity similar to wild-type [Zhao 1997]; C169A mutant shows high levels of activity [Zhao 1997]; C169S no activity [Zhao 1997]; C169S complete loss of activity, mutant is unable to bind substrate tRNAPhe [Zhao 1997]; C55A/C154A/C169A activity similar to wild-type [Zhao 1997]
Variants in Escherichia coli: C55A/C154A/C169A only a small change in both Km and Vmax parameters as compared with wild-type enzyme. These mutations cause a 1.2fold increase in Km and a 1.6fold decrease in Vmax. The overall Vmax/Km ratio is lowered by a factor of 2 for the triple mutant [Zhao 1997]; C55S activity similar to wild-type [Zhao 1997]; C55S maintains activity levels similar to those of wild-type enzyme [Zhao 1997]
Subunits in Escherichia coli: x * 31000, SDS-PAGE [Kammen 1988, Huang 1998, Zhao 1997]; dimer [Foster 2000]; dimer (crystallization data) [Foster 2000]
Molecular weight in Escherichia coli: 31000 Da (x * 31000, SDS-PAGE) [Kammen 1988, Huang 1998]; 31000 x * 31000, SDS-PAGE [Zhao 1997]
Temperature optimum in Escherichia coli: 30 assay at [Zhao 1997]
Thermal stability in Escherichia coli: 22 °C (1 h, about 50% loss of activity) [Huang 1998]
Storage in Escherichia coli: -20°C or 2°C, 50% w/v glycerol, 50% loss of activity after 2 years [Kammen 1988]
Crystal structure in Escherichia coli: native protein, to 1.5 A resolution, and several derivatives. Structure reveals a dimeric protein that contains two positively charged, RNA-binding clefts along the surface of the protein. Each cleft contains a highly conserved aspartic acid located at its center. The structure suggests that a dimeric enzyme is required for binding transfer RNA and subsequent pseudouridine formation [Foster 2000]; crystal structures of TruA in complex with two different leucyl-tRNAs to 3.5-4.0 A resolution, in conjunction with functional assays and computer simulation. The structures capture three stages of the TruA-tRNA reaction, TruA utilizes the intrinsic flexibility of the anticodon stem loop for site promiscuity and also to select against intrinsically stable tRNAs to avoid their overstabilization through pseudouridylation, thereby maintaining the balance between the flexibility and stability required for its biological function [Hur 2007]; hanging-drop vapor diffusion method at room temperature. It is attempted to obtain structures of Escherichia coli TruA complexed with three Escherichia coli tRNAs representing all of the target sites: tRNALeu1 with uridine at 39, tRNALeu2 with uridine at 38 and 40, and tRNALeu3 with uridine at 38. These tRNAs are type II tRNAs with a 15 nucleotide variable loop. Three crystal forms are obtained from similar buffer conditions, containing the complex of the wild-type TruA and full-length tRNALeu1 in crystal I, and the complex of wild-type TruA and tRNALeu3 in crystal forms II and III. No crystals are obtained with tRNALeu2 [Hur 2007]
Cloning in Escherichia coli: pseudouridine synthase I is cloned behind a T7 promoter and expressed in Escherichia coli to about 20% of total soluble proteins [Huang 1998]
Purification in Escherichia coli: isolation of virtually homogeneous tRNA pseudouridine synthase I from strains of Escherichia coli transformed with plasmid in which the production of tRNA pseudouridine synthase I is amplified 20fold [Kammen 1988]; wild-type and mutant enzymes D60A, D60S, D60E, D60N, and D60K [Huang 1998]
KM (mM) in Escherichia coli: 0.000086 Escherichia coli tRNAPhe uridine39 wild-type, pH 8.0, 30°C Escherichia coli [Zhao 1997]; 0.000086 tRNA uridine39 pH 8.0, 30°, wild-type enzyme [Zhao 1997]; 0.00011 tRNA uridine39 pH 8.0, 30°C, mutant enzyme C55A/C154A/C169A [Zhao 1997]; 0.00011 Escherichia coli tRNAPhe uridine39 mutant C55A/C154A/C169A, pH 8.0, 30°C Escherichia coli [Zhao 1997]
pH Optimum in Escherichia coli: 8 assay at [Zhao 1997]
Natural substrates and products in Saccharomyces cerevisiae: tRNA uridine38 -> tRNA pseudouridine38 [Lecointe 1998, Lecointe 2002]; tRNA uridine39 -> tRNA pseudouridine39 [Lecointe 1998, Lecointe 2002]; tRNA uridine38; comment, then products: the enzyme modifies the anticodon arm of transfer RNA at positions 38 and 39 by catalyzing the conversion of uridine to pseudouridine tRNA pseudouridine38 [Hepfer 2005]; tRNA uridine39; comment, then products: the enzyme modifies the anticodon arm of transfer RNA at positions 38 and 39 by catalyzing the conversion of uridine to pseudouridine tRNA pseudouridine39 [Hepfer 2005]
Substrates and products in Saccharomyces cerevisiae: tRNA uridine38 -> tRNA pseudouridine38 [Lecointe 1998, Hepfer 2005]; tRNA uridine39 -> tRNA pseudouridine39 [Lecointe 1998, Hepfer 2005]; tRNA uridine38 the enzyme modifies the anticodon arm of transfer RNA at positions 38 and 39 by catalyzing the conversion of uridine to pseudouridine; products: tRNA pseudouridine38 [Hepfer 2005]; tRNA uridine39 the enzyme modifies the anticodon arm of transfer RNA at positions 38 and 39 by catalyzing the conversion of uridine to pseudouridine; products: tRNA pseudouridine39 [Hepfer 2005]
Inhibitors (-) in Saccharomyces cerevisiae: 5-fluorouracil tRNAPhe (enzyme forms a covalent adduct with 5-fluorouracil-tRNA to form a putative analog of a steady-state intermediate in the normal reaction pathway. The putative Asp nucleophile is attached to the 6-position of the target 5-fluorouracil-tRNA to form a stable covalent adduct, which can undergo O-acyl hydrolytic cleavage, and the intermediate contains an intact N-glycosidic bond linking the modified base to the polynucleotide chain) [Gu 1999]
Function in Saccharomyces cerevisiae: malfunction disruption of the DEG1 gene is not lethal but reduces considerably the yeast growth rate, especially at an elevated temperature, 37 °C [Lecointe 1998]; malfunction (deletion of the PUS3 gene has an effect on the efficiency of the translation process. Reduced readthrough efficiency of each stop codon by natural nonsense suppressor tRNAs) [Lecointe 2002]; physiological function (deletion of the PUS3 gene, encoding the enzyme that introduces pseudouridines at position 38 or 39 in tRNA, has an effect on the efficiency of the translation process. In the mutant, there is a reduced readthrough efficiency of each stop codon by natural nonsense suppressor tRNAs. This effect is solely due to the absence of pseudouridine 38 or 39 in tRNA. The presence of pseudouridine 38 or 39 in the tRNA anticodon arm enhances misreading of certain codons by natural nonsense tRNAs as well as promotes frameshifting on slippery sequences in yeast) [Lecointe 2002]; physiological function Pus3p is unique in its ability to modulate frameshifting and readthrough events during translation. This aspect of its activity may be responsible for HOT1 recombination phenotypes observed in deg1 mutants [Hepfer 2005]
Localisation in Saccharomyces cerevisiae: cytoplasm [Lecointe 1998]; nucleus [Lecointe 1998]
Variants in Saccharomyces cerevisiae: D151A (inactive) [Lecointe 2002]; D151A (inactive mutant) [Lecointe 2002]
Temperature optimum in Saccharomyces cerevisiae: 30 activity of yeast extract and purified yeast enzyme [Lecointe 1998]; 37 activity of Escherichia coli extract [Lecointe 1998]
Cloning in Saccharomyces cerevisiae: expression in Escherichia coli [Lecointe 1998]
Substrates and products in Bos taurus: Salmonella typhimurium HisT- tRNALeu -> ? (tRNAPhe2 from mutant HisT- strain defective for tRNA pseudouridine synthase I that forms pseudouridine in the 3'-side of the anticodon region of approximately half of the cellular tRNAs) [Green 1982]; Salmonella typhimurium HisT- tRNAPhe2 uridine39 -> Salmonella typhimurium HisT- tRNAPhe2 pseudouridine39 (tRNAPhe2 from mutant HisT- strain defective for tRNA pseudouridine synthase I that forms pseudouridine in the 3 side of the anticodon region of approximately half of the cellular tRNAs; product: specific modification of uridine39) [Green 1982]; Salmonelly typhimurium HisT- tRNATyr -> ? (tRNAPhe2 from mutant HisT- strain defective for tRNA pseudouridine synthase I that forms pseudouridine in the 3'-side of the anticodon region of approximately half of the cellular tRNAs) [Green 1982]
Cofactors in Bos taurus: no cofactors required [Green 1982]
Metals and ions in Bos taurus: a monovalent cation is required for maximum activity [Green 1982]
Activators (+) in Bos taurus: a thiol is required for maximum activity [Green 1982]
Inhibitors (-) in Bos taurus: Calf thymus DNA (native and denatured, about 66% residual activity) [Green 1982]; poly(rA)n (71% residual acivity) [Green 1982]; poly(rC)n (93% residual acivity) [Green 1982]; poly(rG)n (3.2% residual acivity) [Green 1982]; poly(rI)n (11.9% residual acivity) [Green 1982]; poly(rU)n (44% residual acivity) [Green 1982]; tRNA (activity is inhibited by single tRNAs or bulk tRNA from all sources tested, and by ribosomal RNA) [Green 1982]
Source tissue in Bos taurus: thymus [Green 1982]
Natural substrates and products in Mus musculus: tRNA uridine39 -> tRNA pseudouridine39 (with tRNA substrates from both yeast and humans, uridines at position 39 are modified to pseudouridine. In a tRNA substrate with a uridine at position 38 (human tRNALeu), there is very slight formation of pseudouridine at that position after incubation with mPus3p) [Chen 2000]
Substrates and products in Mus musculus: human tRNALeu uridine 38 uridine39 -> human tRNALeu pseudouridine 38 pseudouridine39 (product: psuedouridine formation in position 39 is clearly preferred over position 38) [Chen 2000]; human tRNALys3 -> ? [Chen 2000]; human tRNASer uridine39 -> human tRNASer pseudouridine39 [Chen 2000]; yeast tRNAPhe -> ? [Chen 2000]
Subunits in Mus musculus: x * 55552, calculated [Chen 2000]
Molecular weight in Mus musculus: 55552 Da (x * 55552, calculated) [Chen 2000]
Natural substrates and products in Thermus thermophilus: tRNA uridine38-40 -> tRNA pseudouridine38-40 [Dong 2006]
Subunits in Thermus thermophilus: homodimer (homodimeric structure in crystals) [Dong 2006]
Crystal structure in Thermus thermophilus: hanging-drop vapor diffusion method at 293 K. The crystals have a stick-like shape, and belong to the space group P4(1)2(1)2, with unit cell dimensions of a = b = 91.5 A and c = 164.0 A. Crystal structure is determined at 2.25 A resolution [Dong 2006]
Function in Pseudomonas aeruginosa: malfunction (tRNA pseudouridine synthase is able to complement the type III gene expression defect of the fimV mutant. Thus fimV and truA form an operon and fimV mutation has a polar effect on truA. A truA mutant is defective in type III gene expression while its twitching motility is unaffected, and a truA clone is able to complement the type III secretion defect) [Ahn 2004]; physiological function (the truA gene of Pseudomonas aeruginosa is required for the expression of type III secretory genes) [Ahn 2004]
Expression in Escherichia coli K-12: up-regulated (hisT transcription is positively growth rate regulated in exponentially growing bacteria and is induced during the transition from exponential to stationary growth phase) [Tsui 1991]
Crystal structure in Thermus thermophilus HB8: to 2.25 A resolution. Structure reveals the remarkably flexible structural features in the tRNA-binding cleft, which may be responsible for the primary tRNA interaction. The charged residues occupying the intermediate positions in the cleft may lead the tRNA to the active site for catalysis. The tRNA probably makes the melting base pairs move into the cleft, and a conformational change of the substrate tRNA may be necessary to facilitate access to the active site aspartate residue, deep within the cleft [Dong 2006]
Cloning in Thermus thermophilus HB8: expression in Escherichia coli [Dong 2006]
Function in Salmonella enterica subsp. enterica serovar Typhimurium: malfunction (hisT mutants of Salmonella typhimurium lack the enzyme that modifies uridine to pseudouridine in the anticodon regions of many tRNAs. The regulation of a large number of amino acid biosynthetic pathways is altered by the hisT mutation) [Turnbough 1979]
Natural substrates and products in Thermus thermophilus HB8 / ATCC 27634 / DSM 579: tRNA uridine38-40 -> tRNA pseudouridine38-40 [Dong 2006]

Enzyme: EC 5.4.99.12: tRNA pseudouridine38-40 synthase.
Class: Isomerases > Intramolecular transferases > Transferring other groups
Synonyms: Deg1, Deg1p, hisT, mPus3p, pseudouridine synthase, pseudouridine synthase 3, pseudouridine synthase I, PSUI, PUS3, Pus3p, tRNA pseudouridine synthase 3, tRNA pseudouridine synthase I, TruA
Protein in Escherichia coli: studied in [Kammen 1988, Chihade 1996, Foster 2000, Zhao 1997]; truA (P07649) [Gu 1999, Hur 2007, Huang 1998]
Names used in Escherichia coli: hisT [Kammen 1988]; pseudouridine synthase I [Kammen 1988, Foster 2000, Gu 1999]; pseudouridine synthase [Hur 2007]; TruA [Hur 2007]; tRNA pseudouridine synthase I [Huang 1998, Zhao 1997]; PSUI [Zhao 1997]
Protein in Saccharomyces cerevisiae: DEG1 (P31115) [Lecointe 1998, Lecointe 2002, Hepfer 2005]; studied in [Gu 1999]
Names used in Saccharomyces cerevisiae: Deg1p [Lecointe 1998]; Pus3p [Lecointe 1998, Hepfer 2005]; PUS3 [Lecointe 2002]; tRNA pseudouridine synthase 3 [Lecointe 2002]; pseudouridine synthase I [Gu 1999]; Deg1 [Hepfer 2005]
Protein in Bos taurus: steer [Green 1982]
Protein in Mus musculus: Pus3 (Q9JI38) [Chen 2000]
Names used in Mus musculus: mPus3p [Chen 2000]; pseudouridine synthase 3 [Chen 2000]
Protein in Thermus thermophilus: studied in [Dong 2006]
Protein in Pseudomonas aeruginosa: truA (O87016) [Ahn 2004]
Names used in Pseudomonas aeruginosa: TruA [Ahn 2004]
Protein in Escherichia coli K-12: studied in [Marvel 1985, Tsui 1991]
Names used in Escherichia coli K-12: hisT [Marvel 1985, Tsui 1991]
Protein in Thermus thermophilus HB8: studied in [Dong 2006]
Protein in Salmonella enterica subsp. enterica serovar Typhimurium: studied in [Turnbough 1979]
Names used in Salmonella enterica subsp. enterica serovar Typhimurium: hisT [Turnbough 1979]
Protein in Thermus thermophilus HB8 / ATCC 27634 / DSM 579: studied in [Dong 2006]

References:
[Marvel 1985] Marvel, C.C.; Arps, P.J.; Rubin, B.C.; Kammen, H.O.; Penhoet, E.E.; Winkler, M.E. HisT is part of a multigene operon in Escherichia coli K-12 (1985), J. Bacteriol., 161, 60-71.
[Green 1982] Green, C.; Kammen, H.; Penhoet, E. Purification and properties of a mammalian tRNA pseudouridine synthase (1982), J. Biol. Chem., 257, 3045-3052.
[Kammen 1988] Kammen, H.; Marvel, C.; Hardy, L.; Penhoet, E. Purification structure and properties of Escherichia coli tRNA pseudouridine synthase I (1988), J. Biol. Chem., 263, 2255-2263.
[Chihade 1996] Chihade, J.; Horne, D. Single nucleotide modulation of uridine to pseudouridine rearrangement in transfer RNA catalyzed by pseudouridine synthase I (1996), J. Mol. Recognit., 9, 524-527.
[Lecointe 1998] Lecointe, F.; Simos, G.; Sauer, A.; Hurt, E.; Motorin, Y.; Grosjean, H. Characterization of yeast protein Deg1 as pseudouridine synthase (pus3) catalyzing the formation of psi 38 and psi 39 in tRNA anticodon loop (1998), J. Biol. Chem., 273, 1316-1323.
[Foster 2000] Foster, P.G.; Huang, L.; Santi, D.; Stroud, R. The structural basis of tRNA recognition and pseudouridine formation by pseudouridine synthase I (2000), Nat. Struct. Biol., 7, 23-27.
[Lecointe 2002] Lecointe, F.; Namy, O.; Hatin, I.; Simos, G.; Rousset, J-P.; Grosjean, H. Lack of pseudouridine 38/39 in the anticodon arm of yeast cytoplasmic tRNA decreases in vivo recoding efficiency (2002), J. Biol. Chem., 277, 30445-30453.
[Chen 2000] Chen, J.; Patton, J.R. Pseudouridine synthase 3 from mouse modifies the anticodon loop of tRNA (2000), Biochemistry, 39, 12723-12730.
[Gu 1999] Gu, X.; Liu, Y.; Santi, D.V. The mechanism of pseudouridine synthase I as deduced from its interaction with 5-fluorouracil-tRNA (1999), Proc. Natl. Acad. Sci. USA, 96, 14270-14275.
[Hur 2007] Hur, S.; Stroud, R.M. How U38, 39, and 40 of many tRNAs become the targets for pseudouridylation by TruA (2007), Mol. Cell, 26, 189-203.
[Dong 2006] Dong, X.; Bessho, Y.; Shibata, R.; Nishimoto, M.; Shirouzu, M.; Kuramitsu, S.; Yokoyama, S. Crystal structure of tRNA pseudouridine synthase TruA from Thermus thermophilus HB8 (2006), RNA Biol., 3, 115-122.
[Huang 1998] Huang, L.; Pookanjanatavip, M.; Gu, X.; Santi, D.V. A conserved aspartate of tRNA pseudouridine synthase is essential for activity and a probable nucleophilic catalyst (1998), Biochemistry, 37, 344-351.
[Tsui 1991] Tsui, H.C.; Arps, P.J.; Connolly, D.M.; Winkler, M.E. Absence of hisT-mediated tRNA pseudouridylation results in a uracil requirement that interferes with Escherichia coli K-12 cell division (1991), J. Bacteriol., 173, 7395-7400.
[Turnbough 1979] Turnbough, C.L.Jr.; Neill, R.J.; Landsberg, R.; Ames, B.N. Pseudouridylation of tRNAs and its role in regulation in Salmonella typhimurium (1979), J. Biol. Chem., 254, 5111-5119.
[Zhao 1997] Zhao, X.; Horne, D.A. The role of cysteine residues in the rearrangement of uridine to pseudouridine catalyzed by pseudouridine synthase I (1997), J. Biol. Chem., 272, 1950-1955.
[Ahn 2004] Ahn, K.S.; Ha, U.; Jia, J.; Wu, D.; Jin, S. The truA gene of Pseudomonas aeruginosa is required for the expression of type III secretory genes (2004), Microbiology, 150, 39-47.
[Hepfer 2005] Hepfer, C.E.; Arnold-Croop, S.; Fogell, H.; Steudel, K.G.; Moon, M.; Roff, A.; Zaikoski, S.; Rickman, A.; Komsisky, K.; Harbaugh, D.L.; Lang, G.I.; Keil, R.L. DEG1, encoding the tRNA:pseudouridine synthase Pus3p, impacts HOT1-stimulated recombination in Saccharomyces cerevisiae (2005), Mol. Genet. Genomics, 274, 528-538.